Type: protein
Organism: Homo sapiens

Targets:
[this protein] up-regulates Spindle_assembly (phenotype) (indirect). PMID 15297875
[this protein] up-regulates the activity of PRC1 by binding. PMID 15297875

Regulator: KIF4A
Identifier: O95239
Protein name: Chromosome-associated kinesin KIF4A